Pathway figure: The function mechanism of HER2-HER3 co-expression
Paper: Positive prognostic value of HER2-HER3 co-expression and p-mTOR in gastric cancer patients. Guo-dong Cao, et al. BMC Cancer. 2017;17:841. PMC5727869, Fig. 10
Candidate Homo sapiens genes, from OCR of the figure and alias matching: PASK, MTOR, STAT3

Caption: The function mechanism of HER2-HER3 co-expression. HER2-HER3 heterodimer is the effective dimer that can enhance the phosphorylation of Akt and mTOR, promotes translation, angiogenesis, EMT, cell proliferation. However, HER2 or HER3 hemodimier has no function that could not activiate PI3K/Akt/mTOR pathway, because of different deficiencies of themselves
